A KEGG ortholog group

Functional classification:
KEGG Orthology (KO) > Not Included in Pathway or Brite > Unclassified: signaling and cellular processes > Signaling proteins

Name of this ortholog: testis, prostate and placenta-expressed protein
KEGG ortholog K25742
Symbol: TEPP

Genes in model organisms:
Homo sapiens (human): SPMIP8
Mus musculus (house mouse): Spmip8
Rattus norvegicus (rat): Spmip8

References:
Bera TK et al. TEPP, a new gene specifically expressed in testis, prostate, and placenta and well conserved in chordates. Biochem Biophys Res Commun 312:1209-15 (2003) PMID:14652002
